Source: MetaCyc pathway diagram

Processes:
1. uroporphyrinogen-III + SAM => precorrin-1 + SAH + H+
   catalysed by: YKR069W; CysG; CobA (inhibited by uroporphyrinogen-III); CorA
2. SAM + precorrin-1 => precorrin-2 + SAH
   catalysed by: YKR069W; CorA; CysG; CobA (inhibited by SAH)
3. NAD+ + precorrin-2 => sirohydrochlorin + 2 H+ + NADH
   catalysed by: SirC; CysG; MET8
4. sirohydrochlorin + Fe2+ => 2 H+ + siroheme
   catalysed by: CysG; SirB; CbiX; MET8

The pathway described above is: siroheme biosynthesis

Identifier: PWY-5194
